Pathway: atrazine degradation
Organism: Rhodococcus sp

Class: Xenobiotic degradation

Sub-pathway: biuret from cyanurate
Step 1 of 1: Cyanuric acid amidohydrolase, UniProt H8ZKW0, EC 3.5.2.15
  cyanurate + H2O = 1-carboxybiuret + H(+) [RHEA:70363]
  Regulation: Inhibited by barbituric acid.
  Evidence for the pathway: by sequence model
